Idi1, isopentenyl-diphosphate delta isomerase (Mus musculus)

Lipid-related gene in the LIPID MAPS Proteome Database (LMP002434). Gene ID 319554. UniProt P58044.

Synonyms: 4832416K17Rik
Map Location: 13 A1 13
GO function: hydrolase activity (IEA); isopentenyl-diphosphate delta-isomerase activity (IEA); magnesium ion binding (IEA); manganese ion binding (IEA)
GO process: isoprenoid biosynthetic process (IEA)
GO component: mitochondrion (IDA); peroxisome (IEA)
Domains: Isopentenyl-diphosphate delta-isomerase, type 1; NUDIX hydrolase domain; NUDIX hydrolase domain-like